Transcription factor: IL12RB1 (interleukin 12 receptor subunit beta 1)
Species: Homo sapiens
Database: OmniPath curated transcription factor targets

Targets, with the resources that list them (1):
- STAT4 (signal transducer and activator of transcription 4): KEGG
